EC 1.16.3.2: bacterial non-heme ferritin (BRENDA)
Reaction: 2 Fe(II) + H2O2 + 2 H2O = 2 [FeO(OH)] + 4 H+
Class: Oxidoreductases > Oxidizing metal ions > With oxygen as acceptor
Synonyms: DpsA, ferritin, ferritin A, Ftn, FtnA, HuHF, non-cytochrome ferritin, non-heme ferritin, non-heme type bacterial ferritin, nonheme bacterial ferritin, nonheme FtnA

Bauminger, E.R.; Treffry, A.; Quail, M.A.; Zhao, Z.; Nowik, I.; Harrison, P.M. Stages in iron storage in the ferritin of Escherichia coli (EcFtnA): analysis of Moessbauer spectra reveals a new intermediate (1999), Biochemistry, 38, 7791-7802.
Organisms: Escherichia coli
Natural substrates and products: Fe(II) + O2 + H2O -> [FeO(OH)] + H+ + H2O2
Metals and ions: Iron (the enzyme contains 3 iron atoms)
Names used: FtnA; nonheme FtnA

Bou-Abdallah, F.; Yang, H.; Awomolo, A.; Cooper, B.; Woodhall, M.; Andrews, S.; Chasteen, N. Functionality of the three-site ferroxidase center of Escherichia coli bacterial ferritin (EcFtnA) (2014), Biochemistry, 53, 483-495.
Organisms: Escherichia coli
Natural substrates and products: Fe(II) + H2O2 + H2O -> [FeO(OH)] + H+; Fe(II) + O2 + H2O -> [FeO(OH)] + H+ + H2O2; Fe(II) + O2 + H2O; comment, then products: overall reaction [FeO(OH)] + H+ + H2O2; additional information; comment, then products: although H2O2 is a product of dioxygen reduction in FtnA and oxidation occurs with a stoichiometry of Fe2+/O2 about 3:1 most of the H2O2 produced is consumed in subsequent reactions with a 2:1 Fe2+/H2O2 stoichiometry, thus suppressing hydroxyl-radical formation (not stated)
Substrates and products: Fe(II) + H2O2 + H2O -> [FeO(OH)] + H+; Fe(II) + O2 + H2O -> [FeO(OH)] + H+ + H2O2; Fe(II) + O2 + H2O overall reaction; products: [FeO(OH)] + H+ + H2O2; although H2O2 is a product of dioxygen reduction in FtnA and oxidation occurs with a stoichiometry of Fe2+/O2 about 3:1 most of the H2O2 produced is consumed in subsequent reactions with a 2:1 Fe2+/H2O2 stoichiometry, thus suppressing hydroxyl-radical formation; products: (not stated)
Variants: E126A the mutation causes a decrease in the Fe2+/O2 stoichiometry from about 3 to about 2 for the first 48 Fe2+ added to the protein; E130A the mutation causes a decrease in the Fe2+/O2 stoichiometry from about 3 to about 2 for the first 48 Fe2+ added to the protein; E17A the mutation increases the Fe2+/O2 stoichiometry from about 3 to about 4 compared to the wild type enzyme; E49A the mutation causes a decrease in the Fe2+/O2 stoichiometry from about 3 to about 2 for the first 48 Fe2+ added to the protein; E94A the mutation increases the Fe2+/O2 stoichiometry from about 3 to about 4 compared to the wild type enzyme; H53A the mutation increases the Fe2+/O2 stoichiometry from about 3 to about 4 compared to the wild type enzyme
Names used: FtnA; nonheme bacterial ferritin

Reindel, S.; Anemueller, S.; Sawaryn, A.; Matzanke, B.F. The DpsA-homologue of the archaeon Halobacterium salinarum is a ferritin (2002), Biochim. Biophys. Acta, 1598, 140-146.
Organisms: Halobacterium salinarum, Halobacterium salinarum NRC 1
Protein: dps (Q9HMP7) [Halobacterium salinarum, Halobacterium salinarum NRC 1]
Natural substrates and products: Fe(II) + O2 + H2O -> [FeO(OH)] + H+ + H2O2 [Halobacterium salinarum, Halobacterium salinarum NRC 1]
Metals and ions: Fe2+ (the protein exhibits a ferric iron loading of 64-120 Fe ions per mole of holoprotein) [Halobacterium salinarum]
Subunits: dodecamer (12 * 25000, SDS-PAGE) [Halobacterium salinarum]
Molecular weight: 25000 Da (12 * 25000, SDS-PAGE) [Halobacterium salinarum]; 291500 Da (gel filtration) [Halobacterium salinarum]
Purification: DEAE resin column chromatography and Sephacryl S-300-HR gel filtration [Halobacterium salinarum]
Names used: DpsA [Halobacterium salinarum]; Ftn [Halobacterium salinarum]; non-heme type bacterial ferritin [Halobacterium salinarum]

BRENDA reference 729363
Organisms: Escherichia coli
Natural substrates and products: Fe(II) + O2 + H2O -> [FeO(OH)] + H+ + H2O2
Function: physiological function (the major iron-storage protein ferritin A in Escherichia coli acts as an iron buffer for re-assembly of iron-sulfur clusters in response to hydrogen peroxide stress. The iron stored in ferritin A can be retrieved by an iron chaperon IscA for the re-assembly of the iron-sulfur cluster in a proposed scaffold IscU in the presence of the thioredoxin reductase system which emulates normal intracellular redox potential)
Names used: ferritin A; FtnA

Rocha, E.R.; Smith, C.J. Ferritin-like family proteins in the anaerobe Bacteroides fragilis: when an oxygen storm is coming, take your iron to the shelter (2013), Biometals, 26, 577-591.
Organisms: Bacteroides fragilis, Bacteroides fragilis 638R, Bacteroides fragilis NCTC 9343, Bacteroides fragilis YCH46
Protein: ftnA (E1WS50), ftnA (P0CJ83), ftnA (Q5LBE2) [Bacteroides fragilis]; ftnA (E1WS50) [Bacteroides fragilis 638R]; ftnA (Q5LBE2) [Bacteroides fragilis NCTC 9343]; ftnA (P0CJ83) [Bacteroides fragilis YCH46]
Natural substrates and products: Fe(II) + O2 + H2O -> [FeO(OH)] + H+ + H2O2 [Bacteroides fragilis, Bacteroides fragilis 638R, Bacteroides fragilis NCTC 9343, Bacteroides fragilis YCH46]
Expression: up-regulated (in the presence of diamide and potassium ferrycianide, enzyme expression is upregulated 5-12fold) [Bacteroides fragilis]
Names used: FtnA [Bacteroides fragilis]; non-heme ferritin [Bacteroides fragilis]

Hudson, A.; Andrews, S.; Hawkins, C.; Williams, J.; Izuhara, M.; Meldrum, F.; Mann, S.; Harrison, P.; Guest, J. Overproduction, purification and characterization of the Escherichia coli ferritin (1993), Eur. J. Biochem., 218, 985-995.
Organisms: Escherichia coli
Protein: ftnA (P0A998)
Natural substrates and products: Fe(II) + O2 + H2O -> [FeO(OH)] + H+ + H2O2
Metals and ions: Iron (the non-heme enzyme contains 5-20 non-heme iron atoms per holomer)
Subunits: 24-mer (24 * 19400, SDS-PAGE); 24-mer (24 * 19424, calculated from amino acid sequence)
Molecular weight: 19400 Da (24 * 19400, SDS-PAGE); 19424 Da (24 * 19424, calculated from amino acid sequence); 465000 Da (gel filtration)
pI: 5 (isoelectric focusing)
Crystal structure: microdialysis against 20 mM piperazine/HCl (pH 5.2)
Cloning: expressed in Escherichia coli JRG2157 cells
Purification: ammonium sulfate precipitation, Q-Sepharose column chromatography, and Sephacryl S300 gel filtration
Names used: ferritin; Ftn

Stillman, T.J.; Hempstead, P.D.; Artymiuk, P.J.; Andrews, S.C.; Hudson, A.J.; Treffry, A.; Guest, J.R.; Harrison, P.M. The high-resolution X-ray crystallographic structure of the ferritin (EcFtnA) of Escherichia coli; comparison with human H ferritin (HuHF) and the structures of the Fe(3+) and Zn(2+) derivatives (2001), J. Mol. Biol., 307, 587-603.
Organisms: Escherichia coli
Protein: ftnA (P0A998)
Natural substrates and products: Fe(II) + O2 + H2O -> [FeO(OH)] + H+ + H2O2
Substrates and products: Fe(II) + O2 + H2O -> [FeO(OH)] + H+ + H2O2
Subunits: 24-mer 24 * 19400, calculated from amino acid sequence
Molecular weight: 19400 24 * 19400, calculated from amino acid sequence
Crystal structure: apoenzyme as well as enzyme bound to Fn2+ and bound to Zn2+, microdialysis against 20 mM piperazine/HCl buffer at pH 5.2 containing 1 mM EDTA and NaCl concentrations between 0.1 and 0.6 M, at 20°C
Cloning: expressed in Escherichia coli JRG2449 cells Escherichia coli
Names used: FtnA; non-cytochrome ferritin

Honarmand Ebrahimi, K.; Bill, E.; Hagedoorn, P.L.; Hagen, W.R. The catalytic center of ferritin regulates iron storage via Fe(II)-Fe(III) displacement (2012), Nat. Chem. Biol., 8, 941-948.
Organisms: Pyrococcus furiosus
Natural substrates and products: Fe(II) + O2 + H2O -> [FeO(OH)] + H+ + H2O2
Metals and ions: Fe2+ (the enzyme has three Fe2+ binding events per subunit)
Variants: E129C (the mutant shows severely reduced iron oxidation rate compared to the wild type enzyme); E129Q (the mutant shows severely reduced iron oxidation rate compared to the wild type enzyme); E129R (the mutant shows severely reduced iron oxidation rate compared to the wild type enzyme); E130H (the mutant shows severely reduced iron oxidation rate compared to the wild type enzyme); E17H (the mutant shows severely reduced iron oxidation rate compared to the wild type enzyme); E50H (the mutant shows severely reduced iron oxidation rate compared to the wild type enzyme)
Names used: Ftn

Sevcenco, A.M.; Paravidino, M.; Vrouwenvelder, J.S.; Wolterbeek, H.T.; van Loosdrecht, M.C.; Hagen, W.R. Phosphate and arsenate removal efficiency by thermostable ferritin enzyme from Pyrococcus furiosus using radioisotopes (2015), Water Res., 76, 181-186.
Organisms: Pyrococcus furiosus
Cloning: expression in Escherichia coli
Application: environmental protection (thermostable ferritin can be used in production of clean drinking water and process water. Thermostable ferritin is an excellent system for rapid phosphate and arsenate removal from aqueous solutions down to residual concentrations at the picomolar level); nutrition (thermostable ferritin can be used in production of clean drinking water and process water. Thermostable ferritin is an excellent system for rapid phosphate and arsenate removal from aqueous solutions down to residual concentrations at the picomolar level)
Names used: ferritin

Bou-Abdallah, F.; Yang, H.; Awomolo, A.; Cooper, B.; Woodhall, M.R.; Andrews, S.C.; Chasteen, N.D. Functionality of the three-site ferroxidase center of Escherichia coli bacterial ferritin (EcFtnA) (2014), Biochemistry, 53, 483-495 .
Organisms: Escherichia coli
Protein: ftnA (P0A998)
Natural substrates and products: 2 Fe(II) + H2O2 + 2 H2O -> 2 [FeO(OH)] + 4 H+; 2 Fe(II) + O2 + 4 H2O -> 2 [FeO(OH)] + 4 H+ + H2O2
Substrates and products: in addition to the conserved A- and B-sites of the diiron ferroxidase center, EcFtnA has a third iron-binding site (the C-site) that is near the diiron site. The enzyme requires fully functional A- and B-sites for high ferroxidase activity. There are multiple iron-oxidation pathways in EcFtnA with O2 and H2O2 as oxidants. While H2O2 is a product of dioxygen reduction in EcFtnA and oxidation occurs with a stoichiometry of Fe(II)/O2 about 3:1, most of the H2O2 produced is consumed in subsequent reactions with a 2:1 Fe(II)/H2O2 stoichiometry, thus suppressing hydroxyl radical formation. One of the unique properties of EcFtnA is its unusual Fe(II)/O2 oxidation stoichiometry of approx. 3
Metals and ions: Mn2+ (can bind to the enzyme, structure analysis); EcFtnA is a non-heme bacterial ferritin. in addition to the conserved A- and B-sites of the diiron ferroxidase center, EcFtnA has a third iron-binding site (the C-site) that is near the diiron site. Analysis of metal binding sites, overview
Function: physiological function (ferritins use Fe2+ and either dioxygen or hydrogen peroxide as oxidants to form a hydrous ferric oxide mineral core. The enzyme EcFtnA displays H2O2 detoxification properties whereby two Fe2+ are oxidized per H2O2 reduced. The enzyme requires fully functional A- and B-sites for high ferroxidase activity. The mechanism of iron oxidation and deposition in EcFtnA is complex with multiple reactions involving the A-, B-, and C-sites of the ferroxidase center, the mineral surface and both O2 and H2O2 as oxidants)
Variants: E126A (site-directed mutagenesis, elimination of C-site ligands as in variants E126A, E49A and E130A causes a decrease in the Fe(II)/O2 stoichiometry from approx. 3 to approx. 2 for the first 48 Fe(II) added to the protein. The C-site variants (particularly E49A and E126A) fully regenerate their initial ferroxidase activity within a few hours compared to a day or so required for wild-type EcFtnA); E130A (site-directed mutagenesis, elimination of C-site ligands as in variants E126A, E49A and E130A causes a decrease in the Fe(II)/O2 stoichiometry from approx. 3 to approx. 2 for the first 48 Fe(II) added to the protein); E17A (site-directed mutagenesis, elimination of either A- or B-site ligands of EcFtnA, as in variants H53A, E17A and E94A, increases the Fe(II)/O2 stoichiometry from approx. 3 to approx. 4); E49A (site-directed mutagenesis, elimination of C-site ligands as in variants E126A, E49A and E130A causes a decrease in the Fe(II)/O2 stoichiometry from approx. 3 to approx. 2 for the first 48 Fe(II) added to the protein. The C-site variants (particularly E49A and E126A) fully regenerate their initial ferroxidase activity within a few hours compared to a day or so required for wild-type EcFtnA); E94A (site-directed mutagenesis, elimination of either A- or B-site ligands of EcFtnA, as in variants H53A, E17A and E94A, increases the Fe(II)/O2 stoichiometry from approx. 3 to approx. 4); H53A (site-directed mutagenesis, elimination of either A- or B-site ligands of EcFtnA, as in variants H53A, E17A and E94A, increases the Fe(II)/O2 stoichiometry from approx. 3 to approx. 4); Y24F (site-directed mutagenesis, variant Y24F is a kinetically competent protein capable of forming a diFe(III) peroxo complex upon addition of the first 48 Fe(II) to the protein with rate parameters similar to wild-type EcFtnA)
Names used: EcFtnA; ferritin; non-heme bacterial ferritin

Bernacchioni, C.; Ciambellotti, S.; Theil, E.C.; Turano, P. Is His54 a gating residue for the ferritin ferroxidase site? (2015), Biochim. Biophys. Acta, 1854, 1118-1122 .
Organisms: Lithobates catesbeianus
Substrates and products: addition of 2 Fe2+ ions per subunit or 4 Fe2+ ions per subunit in frog wild-type or H54A mutant M ferritin. Recombinant ferritin protein cages are mineralized with ferrous sulfate, 20 Fe2+ ions per subunit. Fe2+ exit from caged ferritin minerals is initiated by reducing the ferritin mineral with added NADH and FMN and trapping the reduced and dissolved Fe2+ as the [Fe(2,2'-bipyridyl)3]2+ complex outside the protein cage. Fe2+ release from the protein cage is measured as the absorbance of [Fe(2,2'-bipyridyl)3]2+ at the maximum of A522 nm
KM: stopped-flow kinetics
Function: role for His54 as a metal ion trap that maintains the correct levels of access of iron to the active site. His54 binding to iron(II) and other divalent cations, with its imidazole ring proposed as gate that influences iron movement to/from the active site.
Variants: H54A (site-directed mutagenesis, the mutant variant exhibits a 20% increase in the initial reaction rate of formation of ferric products with 2 or 4 Fe2+/subunit and higher than 200% with 20 Fe2+/subunit. The increased efficiency of the ferritin reaction induced by this mutation is proposed taking advantage of the comparative sequence analysis of other ferritins)
pH optimum: 7 (assay at)
Temperature optimum: 22 °C (assay at room temperature)
Names used: M ferritin (heavy subunit)

Ruvinsky, A.; Vakser, I.; Rivera, M. Local packing modulates diversity of iron pathways and cooperative behavior in eukaryotic and prokaryotic ferritins (2014), J. Chem. Phys., 140, 115104 .
Organisms: Lithobates catesbeianus, Pseudomonas aeruginosa
Natural substrates and products: 2 Fe(II) + H2O2 + 2 H2O -> 2 [FeO(OH)] + 4 H+ [Pseudomonas aeruginosa, Lithobates catesbeianus]; 2 Fe(II) + O2 + 4 H2O -> 2 [FeO(OH)] + 4 H+ + H2O2 [Pseudomonas aeruginosa, Lithobates catesbeianus]
KM: network-weaving algorithm that passes threads of an allosteric network through highly correlated residues using hierarchical clustering, the residue-residue correlations are calculated, modeling, overview. The ferritin structures evolved in a way to limit the influence of functionally unrelated events in the cytoplasm on the allosteric network to maintain stability of the translocation mechanisms, allosteric mechanisms observed among homologous proteins, overview [Pseudomonas aeruginosa, Lithobates catesbeianus]
Function: evolution (the ferritin (Ftn) and bacterioferritin (Bfr) proteins of the ferritin-like superfamily constitute a prime example of a remarkable combination of evolutionary conserved iron uptake and release processes that are integrated with a variety in iron translocation mechanisms. Ftns and Bfrs have a highly conserved architecture) [Pseudomonas aeruginosa, Lithobates catesbeianus]; physiological function (ferritin and ferritin-like molecules (Bfr and bacterial Ftn) are supramolecular assemblies built from 24 subunits into a nearly spherical architecture with a hollow core where up to 4000 iron ions can be stored as a ferric mineral that is protected from indiscriminant cellular reducing agents. The enzymes possess an integrated ferroxidase activity, EC 1.16.3.1. . Network-weaving algorithm that passes threads of an allosteric network through highly correlated residues using hierarchical clustering, the residue-residue correlations are calculated, modeling, overview. The ferritin structures evolved in a way to limit the influence of functionally unrelated events in the cytoplasm on the allosteric network to maintain stability of the translocation mechanisms. Diversity in mechanisms of iron traffic, overview. It is thought that iron translocation across the ferritin shell requires cooperative motions of residues aligning the path. In the process of iron capture and storage, iron traverses from the ferritin exterior surface to the interior cavity via a ferroxidase center, where soluble Fe2+ is oxidized to Fe3+. A ferroxidase center is located in the middle of each subunit in the heavy (H)-type and M-type subunits of eukaryotic Ftns. Release of iron from the ferritin cavity requires reduction of ferric iron in the interior ferritin cavity and egress of ferrous ions via pores in the protein shell. The networks in BfrB and FtnA connect the ferroxidase center with the 4fold pores and B-pores, leaving the 3fold pores unengaged) [Lithobates catesbeianus]; physiological function (ferritin and ferritin-like molecules (Bfr and bacterial Ftn) are supramolecular assemblies built from 24 subunits into a nearly spherical architecture with a hollow core where up to 4000 iron ions can be stored as a ferric mineral that is protected from indiscriminant cellular reducing agents. The enzymes possess an integrated ferroxidase activity, EC 1.16.3.1. Network-weaving algorithm that passes threads of an allosteric network through highly correlated residues using hierarchical clustering, the residue-residue correlations are calculated, modeling, overview. Each type of ferritin-like molecule has an extended network of highly correlated residues, connecting distant pores and the ferroxidase center. The ferritin structures evolved in a way to limit the influence of functionally unrelated events in the cytoplasm on the allosteric network to maintain stability of the translocation mechanisms. Diversity in mechanisms of iron traffic, overview. It is thought that iron translocation across the ferritin shell requires cooperative motions of residues aligning the path. In the process of iron capture and storage, iron traverses from the ferritin exterior surface to the interior cavity via a ferroxidase center, where soluble Fe2+ is oxidized to Fe3+. A ferroxidase center is located in the middle of each subunit in Bfrs. Release of iron from the ferritin cavity requires reduction of ferric iron in the interior ferritin cavity and egress of ferrous ions via pores in the protein shell. The networks in BfrB and FtnA connect the ferroxidase center with the 4fold pores and B-pores, leaving the 3fold pores unengaged) [Pseudomonas aeruginosa]; physiological function (ferritin and ferritin-like molecules (Bfr and bacterial Ftn) are supramolecular assemblies built from 24 subunits into a nearly spherical architecture with a hollow core where up to 4000 iron ions can be stored as a ferric mineral that is protected from indiscriminant cellular reducing agents. The enzymes possess an integrated ferroxidase activity, EC 1.16.3.1. Network-weaving algorithm that passes threads of an allosteric network through highly correlated residues using hierarchical clustering, the residue-residue correlations are calculated, modeling, overview. Each type of ferritin-like molecule has an extended network of highly correlated residues, connecting distant pores and the ferroxidase center. The ferritin structures evolved in a way to limit the influence of functionally unrelated events in the cytoplasm on the allosteric network to maintain stability of the translocation mechanisms. Diversity in mechanisms of iron traffic, overview. It is thought that iron translocation across the ferritin shell requires cooperative motions of residues aligning the path. In the process of iron capture and storage, iron traverses from the ferritin exterior surface to the interior cavity via a ferroxidase center, where soluble Fe2+ is oxidized to Fe3+. A ferroxidase center is located in the middle of each subunit in bacterial Ftn. Release of iron from the ferritin cavity requires reduction of ferric iron in the interior ferritin cavity and egress of ferrous ions via pores in the protein shell. The networks in BfrB and FtnA connect the ferroxidase center with the 4fold pores and B-pores, leaving the 3fold pores unengaged) [Pseudomonas aeruginosa]
Subunits: multimer (Ftns and Bfrs proteins consist of 24 subunits that form a spherical shell, structure analysis and modeling) [Pseudomonas aeruginosa, Lithobates catesbeianus]
Names used: bacterial ferritin [Pseudomonas aeruginosa]; bacterioferritin [Pseudomonas aeruginosa]; BfrB [Pseudomonas aeruginosa]; Ftn [Lithobates catesbeianus]; FtnA [Pseudomonas aeruginosa]; L-ferritin [Lithobates catesbeianus]; M ferritin [Lithobates catesbeianus]

Bradley, J.M.; Svistunenko, D.A.; Moore, G.R.; Le Brun, N.E. Tyr25, Tyr58 and Trp133 of Escherichia coli bacterioferritin transfer electrons between iron in the central cavity and the ferroxidase centre (2017), Metallomics, 9, 1421-1428 .
Organisms: Escherichia coli
Substrates and products: in bacterioferritin, iron mineralization kinetics are dependent on an intra-subunit catalytic diiron cofactor site (the ferroxidase centre), three closely located aromatic residues and an inner surface iron site. One of the aromatic residues, Tyr25, is the site of formation of a transient radical. The other two residues are Tyr58 and Trp133, these residues are important for the rates of formation and decay of the Tyr25 radical and decay of a secondary radical observed during Tyr25 radical decay. Mechanism in which these aromatic residues function in electron transfer from the inner surface site to the ferroxidase centre, overview
Function: iron mineralization kinetics
Variants: W133F (the Tyr25 radical spectrum simulated for the radical in the wild-type protein is overlaid with the difference spectrum proposed to originate from the same species in the mutant variant, overview)
Names used: bacterioferritin; BFR

Sanchuki, H.B.; Valdameri, G.; Moure, V.R.; Rodriguez, J.A.; Pedrosa, F.O.; Souza, E.M.; Korolik, V.; Ribeiro, R.R.; Huergo, L.F. Conserved histidine residues at the ferroxidase centre of the Campylobacter jejuni Dps protein are not strictly required for metal binding and oxidation (2016), Microbiology, 162, 156-163 .
Organisms: Campylobacter jejuni subsp. jejuni, Campylobacter jejuni subsp. jejuni ATCC 700819
Protein: dps (Q0P891) [Campylobacter jejuni subsp. jejuni, Campylobacter jejuni subsp. jejuni ATCC 700819]
Natural substrates and products: 2 Fe(II) + H2O2 + 2 H2O -> 2 [FeO(OH)] + 4 H+ [Campylobacter jejuni subsp. jejuni, Campylobacter jejuni subsp. jejuni ATCC 700819]; 2 Fe(II) + O2 + 4 H2O -> 2 [FeO(OH)] + 4 H+ + H2O2 [Campylobacter jejuni subsp. jejuni, Campylobacter jejuni subsp. jejuni ATCC 700819]; 4 Fe(II) + O2 + 6 H2O -> 4 [FeO(OH)] + 8 H+ [Campylobacter jejuni subsp. jejuni, Campylobacter jejuni subsp. jejuni ATCC 700819]
Substrates and products: 4 Fe(II) + O2 + 6 H2O -> 4 [FeO(OH)] + 8 H+ (overall reaction) [Campylobacter jejuni subsp. jejuni, Campylobacter jejuni subsp. jejuni ATCC 700819]; the formation of the iron hydroxide core is monitored spectrophotometrically at 305 nm. The enzyme is able to bind DNA, DNA-binding analysis fro wild-type and mutant enzymes, overview [Campylobacter jejuni subsp. jejuni, Campylobacter jejuni subsp. jejuni ATCC 700819]
Metals and ions: Fe2+ (a non-heme iron protein) [Campylobacter jejuni subsp. jejuni]; Mn2+ (can bind to the enzyme, structure and kinetic analysis) [Campylobacter jejuni subsp. jejuni]
KM: kinetic profile of wild-type and mutant enzymes, overview [Campylobacter jejuni subsp. jejuni]
Function: evolution (Dps (DNA-binding protein from starved cells) belongs to a subfamily of ferritins. The presence of a ferroxidase centre, composed of highly conserved residues, is a signature of this protein family) [Campylobacter jejuni subsp. jejuni]; two conserved histidine residues, H25 and H37, located at the ferroxidase centre of the Campylobacter jejuni Dps (DNA-binding protein from starved cells) protein, are not strictly required for metal binding and oxidation. The archetypical function of Dps seems to be DNA protection against hydroxyl radicals that are produced when Fe2+ and H2O2 combine [Campylobacter jejuni subsp. jejuni]; physiological function (Dps proteins are widely distributed in being required for survival during stressful conditions such as nutrient starvation, thermal stress and oxidative conditions, and inside biofilm. Campylobacter jejuni needs to be able to counteract various types of environmental stress during colonization, for example extreme pH and low availability of trace metals such as iron. Dps proteins can store iron atoms inside the dodecamer. Campylobacter jejuni Dps is able to bind DNA, and the DNA-binding activity is stimulated by Fe2+ (at room temperature in Bis-Tris, pH 6.0), overview) [Campylobacter jejuni subsp. jejuni]
Variants: H25G (site-directed mutagenesis, the mutant is able to accumulate iron in its inner cavity similar to the wild-type enzyme) [Campylobacter jejuni subsp. jejuni]; H25G/H37G (site-directed mutagenesis, the mutant shows reduced activity to accumulate iron in its inner cavity compared to the wild-type enzyme) [Campylobacter jejuni subsp. jejuni]; H37G (site-directed mutagenesis, the mutant is able to accumulate iron in its inner cavity similar to the wild-type enzyme) [Campylobacter jejuni subsp. jejuni]
Subunits: dodecamer (gel filtration and dynamic laser scaterring) [Campylobacter jejuni subsp. jejuni]
pH optimum: 6.8-7 (assay at) [Campylobacter jejuni subsp. jejuni]
Temperature optimum: 22-25 °C (assay at) [Campylobacter jejuni subsp. jejuni]
Cloning: recombinant expression of wild-type and mutant enzymes in Escherichia coli strain BL21(DE3) by thermal treatment and two chromatographic steps [Campylobacter jejuni subsp. jejuni]
Names used: CjDps [Campylobacter jejuni subsp. jejuni]; DNA-binding protein from starved cells [Campylobacter jejuni subsp. jejuni]; Dps protein [Campylobacter jejuni subsp. jejuni]